Glutathione S-transferase omega-like 1 (GTO1, YGR154C, UniProt P48239)

Organism: Saccharomyces cerevisiae S288C
EC: 2.5.1.18, 1.8.5.1
Location: Peroxisome
General function: Posttranslational modification, protein turnover, chaperones
Specific function: Active as '1-Cys' thiol transferase against beta- hydroxyethyl disulfide (HED), as dehydroascorbate reductase and as dimethylarsinic acid reductase, while not active against the standard GST substrate 1-chloro-2,4-dinitrobenzene (CDNB)

Pathways
Glutathione metabolism (PW002395); Glutathione metabolism (ec00480)

Metabolites
Glutathione

References
PMID 8585325, PMID 9169869, PMID 16709151, PMID 16936141